ern1 (ZFIN:ZDB-GENE-050522-431)
GO-CAM causal activity model. Organism: Danio rerio.

Annotated activities:
- ern1 acts causally upstream of or within response to hypoxia [direct assay: PMID 25814654]